Relations of Homo sapiens SDHC in PathBank, through Pathway Commons
Pathway Commons derived these pairs by rule from the database's reactions. Any PMIDs belong to those reactions, and may not test the pair.

SDHC catalyses a step that follows the step catalysed by OXCT1 [PMID 6945861, 8682198, 8751852, 10964512, 11756565, 14249115 and 11 more].
SDHC catalyses a step that precedes the step catalysed by OXCT1 [PMID 6945861, 10964512, 11756565].